aspernidine A biosynthetic gene cluster from Aspergillus nidulans FGSC A4 (MIBiG BGC0001722)

Organism: Aspergillus nidulans FGSC A4 (NCBI taxon 227321)
Biosynthetic class: PKS
Locus: BN001306.1, positions 1341776-1360358
Annotation: completeness unknown, quality questionable.

Compounds
- aspernidine A: C24H33NO4, 399.2410 Da; SMILES CC(=CCC/C(=C/CC/C(=C/COC1=C(C=C2C(=C1O)CNC2=O)OC)/C)/C)C; bioactivity: cytotoxic at 34.3 micromolar; database ids pubchem:45359507

Genes, in cluster order
- ANIA_03230 (CBF83139.1; 2193 aa, - strand): polyketide synthase, putative (JCVI). predicted role: biosynthetic; domain order SAT - PKS_KS(Iterative-KS) - PKS_AT - PP-binding - TD
- ANIA_03229 (CBF83141.1; 611 aa, + strand): conserved hypothetical protein
- ANIA_03228 (CBF83143.1; 309 aa, + strand): conserved hypothetical protein. predicted role: biosynthetic, additional; domains ubiA
- ANIA_03227 (CBF83145.1; 504 aa, + strand): conserved hypothetical protein. predicted role: biosynthetic, additional; domains DAO
- ANIA_03226 (CBF83147.1; 312 aa, + strand): conserved hypothetical protein. predicted role: biosynthetic, additional
- ANIA_03225 (CBF83149.1; 508 aa, + strand): cytochrome P450, putative (Eurofung). predicted role: biosynthetic, additional; domains p450

References: PMID 23248299, PMID 22510150, PMID 23706169, doi:10.1038/ja.2010.46